protein-histidine N-methyltransferase
Rhea reaction RHEA:19369

Enzyme classification: EC 2.1.1.85, protein-histidine N-methyltransferase
Equation: L-histidyl-[protein] + S-adenosyl-L-methionine = N(tele)-methyl-L-histidyl-[protein] + S-adenosyl-L-homocysteine + H(+)
Left side:
- L-histidyl-[protein]: GENERIC:9745; reactive part L-histidine residue (CHEBI:29979)
- S-adenosyl-L-methionine [S-adenosyl-L-methionine zwitterion]: CHEBI:59789; formula C15H23N6O5S, charge 1; SMILES C[S+](CC[C@H]([NH3+])C(=O)[O-])C[C@H]1O[C@@H](n2cnc3c(N)ncnc32)[C@H](O)[C@@H]1O
Right side:
- N(tele)-methyl-L-histidyl-[protein]: GENERIC:11600; reactive part N(tele)-methyl-L-histidine residue (CHEBI:16367)
- S-adenosyl-L-homocysteine [S-adenosyl-L-homocysteine zwitterion]: CHEBI:57856; formula C14H20N6O5S, charge 0; SMILES Nc1ncnc2c1ncn2[C@@H]1O[C@H](CSCC[C@H]([NH3+])C(=O)[O-])[C@@H](O)[C@H]1O
- H(+) [hydron]: CHEBI:15378; formula H, charge 1; SMILES [H+]
Reaction SMILES (left to right): *N[C@@H](CC1=CNC=N1)C(*)=O.C[S+](CC[C@H]([NH3+])C(=O)[O-])C[C@H]1O[C@@H](N2C=NC3=C2N=CN=C3N)[C@H](O)[C@@H]1O>>*N[C@@H](CC1=CN(C)C=N1)C(*)=O.NC1=NC=NC2=C1N=CN2[C@@H]1O[C@H](CSCC[C@H]([NH3+])C(=O)[O-])[C@@H](O)[C@H]1O.[H+]
Status: approved, chemically balanced.
Gene Ontology function: GO:0018064 protein-L-histidine N-tele-methyltransferase activity
Cross-references: MetaCyc 2.1.1.85-RXN; KEGG R02627

Enzymes curated in Swiss-Prot (22 proteins, 19 organisms):
- Aspergillus nidulans (strain FGSC A4 / ATCC 38163 / CBS 112.46 / NRRL 194 / M139) (Emericella nidulans): nhmT, N-terminal histidine N-methyltransferase (Q5B467; experimental; PMID:37452022)
- Homo sapiens (Human): METTL18, Histidine protein methyltransferase 1 homolog (O95568; physiological direction left-to-right; experimental; PMID:33693809, PMID:35674491); SETD3, Actin-histidine N-methyltransferase (Q86TU7; physiological direction left-to-right; experimental; PMID:30526847, PMID:30626964, PMID:30785395, PMID:31388018, PMID:31993215)
- Mus musculus (Mouse): Setd3, Actin-histidine N-methyltransferase (Q91WC0; physiological direction left-to-right; experimental; PMID:30626964); Mettl18, Histidine protein methyltransferase 1 homolog (Q9CZ09; physiological direction left-to-right; by similarity)
- Rattus norvegicus (Rat): Setd3, Actin-histidine N-methyltransferase (G3V6U9; physiological direction left-to-right; experimental; PMID:30526847); Mettl18, Histidine protein methyltransferase 1 homolog (Q4KM84; physiological direction left-to-right; by similarity)
- Bos taurus (Bovine): METTL18, Histidine protein methyltransferase 1 homolog (Q2KIJ2; physiological direction left-to-right; by similarity)
- Callithrix jacchus (White-tufted-ear marmoset) (Simia Jacchus): SETD3, Actin-histidine N-methyltransferase (B0VX69; by similarity)
- Canis lupus familiaris (Dog) (Canis familiaris): SETD3, Actin-histidine N-methyltransferase (E2RBS6; by similarity)
- Danio rerio (Zebrafish) (Brachydanio rerio): setd3, Actin-histidine N-methyltransferase (Q7SXS7; by similarity)
- Dasypus novemcinctus (Nine-banded armadillo): SETD3, Actin-histidine N-methyltransferase (C1FXW2; by similarity)
- Dictyostelium discoideum (Social amoeba): DDB_G0270580, Histidine protein methyltransferase 1 homolog (Q55DL2; physiological direction left-to-right; by similarity)
- Drosophila melanogaster (Fruit fly): Setd3, Actin-histidine N-methyltransferase (Q9W3U1; by similarity)
- Gallus gallus (Chicken): SETD3, Actin-histidine N-methyltransferase (Q5ZML9; by similarity)
- Otolemur garnettii (Small-eared galago) (Garnett's greater bushbaby): SETD3, Actin-histidine N-methyltransferase (B5FW36; by similarity)
- Papio anubis (Olive baboon): SETD3, Actin-histidine N-methyltransferase (A9X1D0; by similarity)
- Plecturocebus moloch (Dusky titi monkey) (Callicebus moloch): SETD3, Actin-histidine N-methyltransferase (B1MTJ4; by similarity)
- Rhinolophus ferrumequinum (Greater horseshoe bat): SETD3, Actin-histidine N-methyltransferase (B2KI88; by similarity)
- Saccharomyces cerevisiae (strain ATCC 204508 / S288c) (Baker's yeast): HPM1, Histidine protein methyltransferase 1 (P40481; curator inference; PMID:20864530)
- Schizosaccharomyces pombe (strain 972 / ATCC 24843) (Fission yeast): SPAC1071.05, Histidine protein methyltransferase 1 (Q9UTQ8; by similarity)
- Xenopus tropicalis (Western clawed frog) (Silurana tropicalis): setd3, Actin-histidine N-methyltransferase (B7ZUF3; by similarity)

Literature: PMID:3801515
